MNXR113054: S-adenosyl-L-methionine:chloride adenosyltransferase

Reaction: S-adenosyl-L-methionine + chloride = 5'-chloro-5'-deoxyadenosine + L-methionine
Mass and charge balanced.
Compounds:
- S-adenosyl-L-methionine (MNXM1363767; chebi:59789), C15H23N6O5S, charge 1, SMILES C[S+](CC[C@H]([NH3+])C(=O)[O-])C[C@H]1O[C@@H](N2C=NC3=C2N=CN=C3N)[C@H](O)[C@@H]1O
- chloride (MNXM735978; chebi:17996), Cl, charge -1, SMILES [Cl-]
- 5'-chloro-5'-deoxyadenosine (MNXM4378; chebi:47133), C10H12ClN5O3, charge 0, SMILES NC1=NC=NC2=C1N=CN2[C@@H]1O[C@H](CCl)[C@@H](O)[C@H]1O
- L-methionine (MNXM738804; chebi:57844), C5H11NO2S, charge 0, SMILES CSCC[C@H]([NH3+])C(=O)[O-]
EC numbers: 2.5.1.94 (adenosyl-chloride synthase)

The same reaction in each source database:
- KEGG R09639 (S-adenosyl-L-methionine:chloride adenosyltransferase): S-Adenosyl-L-methionine + Cl- <=> 5-Deoxy-5-chloroadenosine + L-Methionine
- MetaCyc RXN-11714: S-adenosyl-L-methionine + chloride <=> 5'-chloro-5'-deoxyadenosine + L-methionine
- Rhea 28110: chloride + S-adenosyl-L-methionine = 5'-chloro-5'-deoxyadenosine + L-methionine
- ModelSEED rxn16483 (S-adenosyl-L-methionine:chloride adenosyltransferase; 5'-chloro-5'-deoxyadenosine synthase; R09639; adenosyl-chloride synthase; chlorinase): S-Adenosyl-L-methionine + Cl- = L-Methionine + 5-Deoxy-5-chloroadenosine
